A logical model


Species
- Wg: levels 0-1; fixed
- Hh: levels 0-1; fixed
- Patched: symbol Ptc; levels 0-1. In the embryo, the distribution of Hh is regulated by the receptor Patched (Ptc).  In the absence of Hh binding, Ptc suppresses the function of Smoothened (Smo) (Taipale et al., 2002).  ﻿Although Ptc represses gsb expression in row 4 cells, this regulatory interaction is absent in row 5 cells and both genes are expressed.  ﻿Although Ptc represses gsbexpression in row 4 cells, this regulatory interaction is absent in row 5 cells and both genes are expressed (Fig. 4). The ability of cells in row 5 to express gsb, in spite of the presence of Ptc, enables these cells to assume row 5 rather than ro
- Smo: levels 0-1
- Pka: levels 0-1
- Ci: symbol Ci_act; levels 0-1. Cubitus interruptus (Ci) is the downstream transcription factor of Hh signalling (Hosono et al., 2003).  Ci exists in an activatory and an inhbitory forms.  Th node Ci here represents the activatory form. Hh signalling prmotes promotes the development of VM and FB via Ci (Azpiazu et al., 1996 ; Reichmann et al.,1998).
- wg: levels 0-1
- Ci: symbol Ci_rep; levels 0-1. Cubitus interruptus (Ci) is the downstream transcription factor of Hh signalling (Hosono et al., 2003).  Ci exists in an activatory and an inhbitory forms.  Th node Ci here represents the activatory form. Hh signalling prmotes promotes the development of VM and FB via Ci (Azpiazu et al., 1996 ; Reichmann et al.,1998).
- Fz: levels 0-1
- Arm: levels 0-1
- Pan: levels 0-1
- en: levels 0-1
- hh: levels 0-1
- Spitz: symbol Spi; levels 0-1; fixed. The primary DER activating ligand is SPI (Spitz). SPI is responsible for DER activation in most tissues.  SPI is produced as an inactive membrane precursor and is ubiquitously expressed. The active secreted form of Spitz is produced by tightly regulated cleavage of the membrane-bound precursor.Even when expressed at high levels, the precursor form is inactive. The spatial and temporal pattern of DER activation thus depends on the regulated processing of SPI. SPI precursor is normally retained in the endoplasmic reticulum, before trafficking from the endoplasmic reticulum to the Golgi compartme
- Aos: levels 0-1; fixed
- Epidermal growth factor receptor: symbol Egfr; levels 0-1. DER (Drosophila Epidermal growth factor Receptor homolog), has been shown to fulfill multiple roles during  development. In the embryo, it plays a role in the establishment of ventral ectodermal fates and differentiation of the midline glial cells (Raz and Shilo, 1991, 1992), Malpighian tubule development (Baumann and Skaer, 1993), germ-band retraction, and head development (Schejter and Shilo, 1989; Clifford and Schiipbach 1990).  During imaginal disc development, DER was shown to be essential for the proliferation of disc cells (Clifford and  Schfpbach, 1990), vein and bristle formation in t
- Rolled or MAPK, dpERK: symbol Rl; levels 0-1. Rolled (RL) is essential to the proper functioning of the RAS signalling pathway. After phosphorylation by  DSOR1 and translocation in the nucleus, RL phosphorylates PNT, enabling it to activate pathway target genes.   Cells with a loss of function in rolled, as expected, produce the same cell-death phenotype as seen in an EGF loss of function [43]
- Pointed: symbol Pnt; levels 0-1
- pGro: levels 0-1
- Gro: levels 0-1
- vnd: levels 0-1. ﻿We find that in vnd embryos, intermediate column markers are ectopically expressed in the ventral column. Ind is detected in both ventral and intermediate column neuroectoderm (Fig. 3B; Table 1) and neuroblasts (Fig. 3E; Table 1), although because some ventral neuroblasts do not form in vnd embryos, the intermediate column neu- roblasts often shift to a more ventral position (Fig. 3E). The intermediate column marker Huckebein is also de- tected in both the ventral and intermediate columns of row 3 neuroectoderm (Fig. 3H; Table 1) and neuroblasts (13% in the ventral column; n = 311 hemisegment
- ind: levels 0-1
- msh: levels 0-1. ﻿where the msh domain is patterned due to repression of dpp  ﻿Strong repression of ind in dorsal neuro- ectodermal cells near the epidermal source of Dpp relieves Ind-dependent repression ofmsh in adorsal-most stripe ofneuroectodermal cells. Con- sistent with these genetic findings, biochemical studies have identified SEs mediating BMP re- pression in cis-regulatory modules (CRMs) of the msh versus ind genes. Mad/Med/Shn complexes bind with higher affinity to an SE site in the ind CRM than to those in the msh CRM (37). This difference in binding affinities is relevant in vivo because replacing
- Glial: levels 0-1
- Neural: levels 0-1

Logical rules
- Patched: level 1 if not Hh; otherwise 0
   inputs: Hh (inhibits)
   PMID 12192414
- Smo: level 1 if not Ptc; otherwise 0
   inputs: Patched (inhibits)
- Pka: level 1 if not Smo; otherwise 0
   inputs: Smo (inhibits)
- Ci (Ci_act): level 1 if Smo and not en; otherwise 0
   inputs: Smo (activates), en (inhibits)
   PMID 8985186, PMID 9435291
- wg: level 1 if Ci_act and not Ci_rep; otherwise 0
   inputs: Ci (Ci_rep) (inhibits), Ci (Ci_act) (activates)
- Ci (Ci_rep): level 1 if Pka and not en; otherwise 0
   inputs: Pka (activates), en (inhibits)
   PMID 8985186, PMID 9435291
- Fz: level 1 if Wg; otherwise 0
   inputs: Wg (activates)
- Arm: level 1 if Fz; otherwise 0
   inputs: Fz (activates)
- Pan: level 1 if Arm; otherwise 0
   inputs: Arm (activates)
- en: level 1 if Pan; otherwise 0
   inputs: Pan (activates)
- hh: level 1 if en and not Ci_rep; otherwise 0
   inputs: Ci (Ci_rep) (inhibits), en (activates)
- Epidermal growth factor receptor: level 1 if Spi and not Aos; otherwise 0
   inputs: Spitz (activates), Aos (inhibits)
   PMID 2515109, PMID 1820687, PMID 1576953, PMID 18369317
- Rolled or MAPK, dpERK: level 1 if Egfr; otherwise 0
   inputs: Epidermal growth factor receptor (activates)
   PMID 16600911
- Pointed: level 1 if Rl; otherwise 0
   inputs: Rolled or MAPK, dpERK (activates)
- pGro: level 1 if Rl or pGro; otherwise 0
   inputs: Rolled or MAPK, dpERK (activates), pGro (activates)
- Gro: level 1 if not pGro; otherwise 0
   inputs: pGro (inhibits)
- vnd: level 1 if Pnt and not ind; otherwise 0
   inputs: ind (inhibits), Pointed (activates)
- ind: level 1 if not vnd and not Gro; otherwise 0
   inputs: Gro (inhibits), vnd (inhibits)
- msh: level 1 if not vnd and not ind; otherwise 0
   inputs: ind (inhibits), vnd (inhibits)
- Glial: level 1 if msh and (en or wg); otherwise 0
   inputs: wg (activates), en (activates), msh (activates)
- Neural: level 1 if (vnd or ind or msh) and (wg or en); otherwise 0
   inputs: ind (activates), vnd (activates), wg (activates), en (activates), msh (activates)

This is Hh-Wg-Egfr-26May-AP-DV (GINsim logical model, repository ozlembahar/devo-logic).